SynGO synapse annotation of Dlg2
Organism: Mus musculus
Type: Gene Ontology causal activity model
Rationale: PSD-95 and PSD-93 are the dominant PSD-MAGUKs responsible for the synaptic targeting of AMPA receptors at mature synapses. Previous work showed robust PSD-95 and PSD-93 protein expression occurs later during postnatal development (~P35, Sans et al., 2000). Fig. 3: "PSD-95 Is Necessary for AMPA-R Clustering in a Subset of Synapses" "PSD-93 overexpression strongly enhances AMPA-R EPSCs (Fig. 3B1-3B2)." NMDA-R EPSCs were unaffected by PSD-93 knockdown (Fig. 3B1-3B3). shRNA knockdown of PSD-93 resulted a 48% selective reduction in the size AMPA-R EPSCs (Figures 3C1 and 3C2)."The effect on AMPA-R transmission is target-specific" Expression of PSD-93 shRNA in PSD-93 KO slices had no effect on AMPAR or NMDAR EPSCs (Fig. 3D1-3D3). "PSD-93 determine the synaptic content of AMPARs" Knockdown of PSD-93 reduced of the frequency of mEPSCs (Figure 3G) but had no effect on the amplitude (Fig. 3E-3F), suggesting "that AMPA-Rs are lost from a subset of synapses." Fig. 4: "Impaired AMPA-R mediated synaptic transmission in PSD-93/PSD-93 double KO mice" Double KO mice had a 55% reduction in synaptic transmission (field input/output curves, Fig. 4B) and ~50% reduction in AMPA/ NMDA EPSC ratio (Fig. 4C) compared to WT. There was a significant reduction in the frequency of mEPSCs but no change in the amplitude (Fig. 4D-4E). Consistent with these data, western blot analysis of hippocampal homogenates from PSD-95/PSD-93 double KO mice and litter mate controls showed no difference in the total amounts of GluR1, GluR2, and NR-1 (Fig. 4H-4I) but a significant loss of GluR1 and GluR2, but not NR1, from the PSD-enriched fraction (Fig. 4J-4K). Fig. 5: "Functional Compensation by SAP-102 in PSD-95/PSD-93 Double KO Mice" While SAP97 protein expression was unchanged, there was a 20% increase in SAP102 protein in both the total and PSD-enriched fractions (Fig. 5A-5B) suggesting, "SAP-102 may cluster the AMPA-Rs that mediate the remaining synaptic transmission." Fig. 5 and 8: "The role of PSD MAGUK proteins in synaptic AMPA-R targeting is developmentally regulated; SAP-102 is primarily responsible for clustering in neonatal synapses, whereas PSD-95 and PSD-93 primarily anchor proteins in mature synapses" Fig.6-7: "PSD-95 and PSD-93 are jointly required for normal synaptic expression of NMDA-Rs" Knockdown of either PSD-95 or PSD-93 selectively reduced AMPAR transmission. Simultaneous knockdown of both PSD-95 and PSD-93 reduced AMPA-R and NMDA-R EPSCs, suggesting, "PSD-95 and PSD-93 are key structural scaffolding elements of the PSD jointly required for proper synaptic expression of NMDA receptors." Figure 1. shRNAs Against PSD-95, PSD-93, and SAP-102 Cause Selective Knockdown in COS-7 Cells and Hippocampal Neurons. Figure 9. "Slice Culture Scheme" shows how mature vs immature synaptic transmission was assayed in hippocampal slices.. Experimental description: Electrophysiology in Slice Culture: Standard procedures were used to prepare rat and mouse organotypic slice cultures from animals ranging from P2-9 (Schnell et al., 2002; Stein et al., 2003). All RNAi slice culture experiments (except those described in Figures 8F1-8G3) were carried out in mature slices (see Figure 9). Experiments described in Figures 8F1-8G3 were carried out using immature slices (see Figure 9). All slice cultures were injected near the pyramidal cell layer with shRNA-containing Lentiviral particles... Figure 9. Slice Culture Scheme Mature slices were made by plating the hippocampus of P8 animals, followed by Lentiviral infection 2 days later (P10 arrow), and assaying synaptic transmission starting 5 days after infection (P15 arrow). Immature slices were made by plating the hippocampus of P2 animals (P2 arrow, bottom), infecting 1 day later (P3 arrow), and assaying synaptic transmission starting 5 days after infection (P8 arrow, bottom). Neuronal Culture and Transfection: Dissociated hippocampal neuron cultures were prepared as previously described (Craven et al., 1999). In short, embryonic day 18 (E18) rat pups... Plasmid Constructs:...The following shRNA targeting sequences were used for PSD-95 TCACGATCATCGCTCAGTATA; PSD-93 GACTGCCTAGCCAAGGACTTA (alternative sequence: CTCTATTGTTCGACTGTATAT; both sequences yielded similar results); SAP-102 CCAAGTCCATCGAAGCACTTA. For knockdown of SAP-102 in mouse, the following targeting sequence was used with comparable efficiency (data not shown), with the single nucleotide difference indicated: CCAAGTCCATTGAAGCACTTA. Targeting sequences for PSD-95 and PSD-93 completely overlap in mouse and rat; rat cDNAs of PSD-95,PSD-93, SAP-97, and SAP-102 were inserted into pGWI..

Annotated activities:
1. activity of Dlg2 [RNAi, cell fractionation, cell-based assay, confocal microscopy, electrophysiology assay, field potential recording, immunodetection assay, knockout, over expression analysis, patch-clamp recording, qualitative western immunoblotting: PMID 17046693]
   part of: neurotransmitter receptor localization to postsynaptic specialization membrane (occurs in glutamatergic synapse (part of hippocampal formation)) [PMID 17046693]

Gene products: Dlg2